Thiamine diphosphate biosynthesis in Dehalococcoides mccartyi (strain ATCC BAA-2100 / JCM 16839 / KCTC 5957 / BAV1)

Class: Cofactor biosynthesis

Member: Phosphomethylpyrimidine synthase, gene thiC (DehaBAV1_0701), UniProt A5FR94, EC 4.1.99.17
  5-amino-1-(5-phospho-beta-D-ribosyl)imidazole + S-adenosyl-L-methionine = 4-amino-2-methyl-5-(phosphooxymethyl)pyrimidine + CO + 5'-deoxyadenosine + formate + L-methionine + 3 H(+) [RHEA:24840]
  Cofactors: [4Fe-4S] cluster
  Evidence for the pathway: by sequence model
